Mevalonate Biosynthesis, Lipid Biosynthesis in Methanothermobacter thermautotrophicus str. Delta H
Subsystem of Casini2022 - genome scale metabolic model (iMTD22IC) of Methanothermobacter thermautotrophicus Delta H (BioModels MODEL2211290001), a genome-scale metabolic model of Methanothermobacter thermautotrophicus str. Delta H. It holds 3 reactions and 3 genes.

- 2 Acetyl-CoA <=> Acetoacetyl-CoA + Coenzyme A, CoA-SH in the cytosol. AACT: Acetyl-CoA C-acetyltransferase/Acetyl-CoA thiolase (EC 2.3.1.9), encoded by ISG35_03710.
- Acetoacetyl-CoA + Acetyl-CoA + H2O <=> Coenzyme A, CoA-SH + Intracellular proton, H+_c + (S)-3-hydroxy-3-methylglutaryl-CoA, hydroxymethylglutaryl-CoA in the cytosol. HMGS: Hydroxymethylglutaryl CoA synthase (EC 2.3.2.10), encoded by ISG35_03705.
- 2 Intracellular proton, H+_c + 2 NADPH + (S)-3-hydroxy-3-methylglutaryl-CoA, hydroxymethylglutaryl-CoA <=> Coenzyme A, CoA-SH + 2 NADP+, coenzyme II + (R)-mevalonate, mevalonate, mevalonic acid in the cytosol. HmgA/HMGR: Hydroxymethylglutaryl CoA reductase (EC 1.1.1.34), encoded by ISG35_02595.